Carmustine
Brugia malayi, Comparative Toxicogenomics Database, MeSH D002330

Carmustine results in increased activity of protein:
- GSR (PMID 12659765)
